Pathway figure: Simplified Model of the Discussed Mechanical Signaling Networks in Self-Organizing Pollen Tube Growth.For better-elucidated signaling modules, feedback regulations and pathway crosstalks are common
Paper: Signaling in Pollen Tube Growth: Crosstalk, Feedback, and Missing Links. Yuefeng Guan, et al. Mol Plant. 2013 Jul;6(4):1053-1064. PMC3842152, Figure 2

Caption: Simplified Model of the Discussed Mechanical Signaling Networks in Self-Organizing Pollen Tube Growth.For better-elucidated signaling modules, feedback regulations and pathway crosstalks are common. Their regulations of structural networks are partially revealed, whilst still needing further characterization. The role of emerging new pathways, such as hormone and small peptide signaling, remains elusive. For details, see the text.
